Kdo transfer to lipid IVA (P. gingivalis) (MetaCyc pathway; reactions matched in BKMS-react)

1. CMP-3-deoxy-beta-D-manno-octulosonate + lipid IVA (P. gingivalis) = alpha-Kdo-(2rarr6)-lipid IVA (P. gingivalis) + CMP + H+
   enzyme: lipid IVA 3-deoxy-D-manno-octulosonic acid transferase (EC 2.4.99.12) [Escherichia coli K-12 waaA; Arabidopsis thaliana KDTA]
   note: natural substrates
   ids: MetaCyc RXN-22248
2. CMP-3-deoxy-beta-D-manno-octulosonate + alpha-Kdo-(2rarr6)-lipid IVA (P. gingivalis) = alpha-Kdo-(2->4)-alpha-Kdo-(2->6)-lipid IVA (P. gingivalis) + CMP + H+
   enzyme: (Kdo)-lipid IVA 3-deoxy-D-manno-octulosonic acid transferase (EC 2.4.99.13) [Escherichia coli K-12 waaA; Arabidopsis thaliana KDTA]
   note: natural substrates
   ids: MetaCyc RXN-22249
Gene names in square brackets are Swiss-Prot proteins with that EC number.